Relations of Homo sapiens ITPA in Comparative Toxicogenomics Database, through Pathway Commons
This database curates links between chemicals and genes. Its gene-to-gene pairs are inferred by rule, often only because both genes are linked to the same chemical, so the cited papers may not show a direct effect.

ITPA has its expression controlled by PPARA [PMID 19710929].
ITPA has its state changed by OGA.
ITPA is affected by (+)-catechin [PMID 24763279]; 2,2',4,4'-Tetrabromodiphenyl ether [PMID 31675489]; 2,4,6-tribromophenol [PMID 31675489]; 2,4-dibromophenyl 2,4,6-tribromophenyl ether [PMID 31675489]; 2-palmitoylglycerol [PMID 37199045]; 3,3',5,5'-tetrabromobisphenol A [PMID 31675489]; Aflatoxin B2 alpha [PMID 30157460]; Bisphenol B [PMID 34186270]; CH-223191 [PMID 28655636]; N(alpha)-methyl-L-tryptophan [PMID 31054353]; Resveratrol [PMID 23557933]; acrolein [PMID 32845096]; atrazine [PMID 22378314]; benzo[a]pyrene [PMID 27901495]; bisphenol A [PMID 31675489, 37567409]; cadmium atom [PMID 35301059, 37325564]; cobalt dichloride [PMID 16622835]; decabromodiphenyl ether [PMID 31675489]; disodium selenite [PMID 18175754]; doxorubicin [PMID 29803840]; enzyme inhibitor [PMID 23301498]; genistein [PMID 22228119]; ivermectin [PMID 32959892]; nickel sulfate [PMID 22714537]; ozone [PMID 32845096].
ITPA is affected by paracetamol [PMID 29067470]; pirinixic acid [PMID 19710929]; sodium arsenite [PMID 22714537]; sunitinib [PMID 31533062]; temozolomide [PMID 31758290]; urethane [PMID 28818685]; valproic acid [PMID 17292431, 17963808, 25979313].